MNXR184322: RNA ligase (ATP)

Reaction: diphosphate + RNA-Holder + AMP = ATP + p-his-tRNAS + 3Prime-OH-Terminated-RNAs
Mass and charge balanced.
EC numbers: 6.5.1.3 (RNA ligase (ATP))

The same reaction in each source database:
- ModelSEED rxn41932: ATP + p-his-tRNAS + 3Prime-OH-Terminated-RNAs = PPi + AMP + H+ + RNA-Holder
